Mestranol (JP18/USP/INN)
KEGG drug D00575

## Properties
- Formula: C21H26O2
- Exact mass: 310.1933
- Mol weight: 310.43

## Efficacy
- Contraceptive, Estrogen receptor agonist

## Targets
- NR3A (ESR)

## Pathways of the targets
- Estrogen signaling pathway (hsa04915)

## Class
- Hormonal agent
- DG01986  Estrogen
- DG01584  Estrogen receptor agonist

## Classification
- Drug groups > Hormonal agent > DG01986  Estrogen
- Drug groups > Hormonal agent > DG01584  Estrogen receptor agonist
- Target-based classification of drugs > Nuclear receptors > Estrogen like receptors > Estrogen receptor > NR3A (ESR)
- Drugs listed in the Japanese Pharmacopoeia > Chemicals

## Comment
- Estrogen
- Same as: C07618

## Cross-references
- CAS: 72-33-3
- PubChem: 7847641
- LigandBox: D00575
- NIKKAJI: J1.426E
